Pathway: 7,8-dihydroneopterin triphosphate biosynthesis
Organism: Streptococcus pneumoniae (strain P1031)

Class: Cofactor biosynthesis

Sub-pathway: 7,8-dihydroneopterin triphosphate from GTP
Step 1 of 1: GTP cyclohydrolase 1, gene folE (SPP_0341), UniProt C1CIH2, EC 3.5.4.16
  GTP + H2O = 7,8-dihydroneopterin 3'-triphosphate + formate + H(+) [RHEA:17473]
  Evidence for the pathway: by sequence model
